histaprodifen
Rattus norvegicus, Comparative Toxicogenomics Database, MeSH C118994

Interactions in context:
- histaprodifen binds to and results in increased activity of HRH1 protein (PMID 15167971)
- [histaprodifen binds to and results in increased activity of HRH1 protein] which results in increased expression of NGF protein (PMID 15167971)
